The Pediocin (Pediocin) Family (TC 1.C.24)

Transporter Classification Database family. Class 1: Channels/Pores; subclass 1.C: Pore-Forming Toxins (Proteins and Peptides). Superfamily: Bacterial Bacteriocin (BB) Superfamily. 22 transport systems.

1.C.24.1.1  Class IIa bacteriocin Pediocin PA-1 precursor of 62 aas. Class II bacteriocins are unmodified membrane-active peptides that act over a narrow spectrum of target bacteria. They bind a specific receptor protein on the membrane to form a pore, leading to membrane permeabilization and cell death. The specific receptor acts as a docking molecule, not as a structural piece of the pore, if the bacteriocin is anchored to the membrane (Ríos Colombo et al. 2019). Pediocin-like (or class IIa) bacteriocins (PLBs) exhibit antibacterial activity against several Gram-positive bacterial strains by forming pores in the cytoplasmic membrane of target cells with a specific receptor, the mannose phosphotransferase system (man-PTS) (Zhu et al. 2022). The N-terminal β-sheet region of pediocin PA-1 attaches to the extracellular surface of the man-PTS core domain, whereas the C-terminal half penetrates the membrane and cracks the man-PTS like a wedge.
  Example: Pediocin PA-1 precursor of Pediococcus acidilactici [Gram-positive bacteria]
  Substrates: water, molecule, polyelectrolyte macromolecule
  Protein: pedA (P29430) - Bacteriocin pediocin PA-1 - Pediococcus acidilactici - Secreted
  Structures: 5UKZ
  PMIDs: 1514784, 7764941, 1575516, 1402795
  Pfam: PF01721

1.C.24.1.2  Class IIa bacteriocin Sakacin P precursor Gram-positive bacteria Sakacin P of Lactobacillus sake
  Substrates: water, molecule, polyelectrolyte macromolecule
  Protein: sakP (P35618) - Bacteriocin sakacin-P - Latilactobacillus sakei (Lactobacillus sakei) - Secreted
  Structures: 1OG7, 1OHM, 1OHN
  PMIDs: 8180701, 8138128, 8704983, 14516192
  Pfam: PF01721

1.C.24.1.3  Class IIa bacteriocin Pisciolin 126 precursor Gram-positive bacteria Pisciolin 126 precursor of Carnobacterium piscicola
  Substrates: water, molecule, polyelectrolyte macromolecule
  Protein: pisA (P80569) - Bacteriocin piscicolin-126 - Carnobacterium maltaromaticum (Carnobacterium piscicola) - Secreted
  PMIDs: 8702282
  Pfam: PF01721

1.C.24.1.4  Class IIa bacteriocin Enterocin A Gram-positive bacteria Enterocin A of Enterococcus faecium
  Substrates: water, molecule, polyelectrolyte macromolecule
  Protein: E6A31_RS11445 (Q47784) - ENTA - Enterococcus faecium (Streptococcus faecium) - 1 TMS - Secreted
  PMIDs: 8633865, 10103244
  Pfam: PF01721

1.C.24.1.5  Class IIa bacteriocin Mesentericin Y105 precursor Gram-positive bacteria Mesentericin Y105 precursor of Leuconostoc mesenteroides
  Substrates: water, molecule, polyelectrolyte macromolecule
  Protein: mesY (P38577) - Bacteriocin mesentericin Y105 - Leuconostoc mesenteroides - Secreted
  PMIDs: 7551032, 1487737
  Pfam: PF01721

1.C.24.1.6  Class IIa bacteriocin Leucocin A precursor Gram-positive bacteria Leucocin A precursor of Leuconostoc gelidum
  Substrates: water, molecule, polyelectrolyte macromolecule
  Protein: lcnA (P34034) - Bacteriocin leucocin-A - Leuconostoc gelidum - Secreted
  Structures: 1CW6, 2LEU, 3LEU, 2LJQ, 2LJT
  PMIDs: 1840587, 8418850, 9398233
  Pfam: PF01721

1.C.24.1.7  Class IIa bacteriocin Carno(bacterio)cin B2 precursor Gram-positive bacteria Carnocin B2 of Carnobacterium piscicola
  Substrates: water, molecule, polyelectrolyte macromolecule
  Protein: cbnB2 (P38580) - Bacteriocin carnobacteriocin B2 - Carnobacterium maltaromaticum (Carnobacterium piscicola) - 1 TMS - Secreted
  Structures: 1CW5, 1RY3
  PMIDs: 8163526, 9353214, 10569926
  Pfam: PF01721

1.C.24.1.8  Class IIa bacteriocin Sakacin A precursor (Identical to Curvacin A of Lactobacillus curvatus; P0A311) (Haugen et al. 2008).
  Example: Sakacin A precursor of Lactobacillus sakei ( P0A310) [Gram-positive bacteria]
  Substrates: water, molecule, polyelectrolyte macromolecule
  Protein: sapA (P0A310) - Bacteriocin sakacin-A - Latilactobacillus sakei (Lactobacillus sakei) - Secreted
  PMIDs: 1487735, 7721704
  Pfam: PF01721

1.C.24.1.9  Class IIa bacteriocin Bavaricin MN precursor Gram-positive bacteria Bavaricin MN of Lactobacillus sakei
  Substrates: water, molecule, polyelectrolyte macromolecule
  Protein: P80493 - Bacteriocin bavaricin-MN - Latilactobacillus sakei (Lactobacillus sakei) - 1 TMS - Secreted
  PMIDs: 8953724
  Pfam: PF01721

1.C.24.1.10  Class IIc sec-secreted bacteriocin Enterocin P precursor, EntP Gram-positive bacteria EntP of Enterococcus faecium
  Substrates: water, molecule, polyelectrolyte macromolecule
  Protein: entP (O30434) - Bacteriocin enterocin-P - Enterococcus faecium (Streptococcus faecium) - 2 TMS - Secreted
  PMIDs: 9361419, 17103378, 17551760
  Pfam: PF01721

1.C.24.1.11  Class IIa bacteriocin, Ubericin A of 70 aas (Heng et al., 2007). It is a heat-stable antibiotic with bacteriolytic activity against Listeria spp., E. hirae, E. faecalis ATCC 19433, S. bovis 83, S. uberis 42 and L. lactis.
  Example: Ubericin A of Streptococcus uberis (A9Q0M7) [Gram-positive bacteria]
  Substrates: water, molecule, polyelectrolyte macromolecule
  Protein: ubaA (A9Q0M7) - Bacteriocin ubericin-A - Streptococcus uberis - Secreted
  PMIDs: 17933926
  Pfam: PF01721

1.C.24.1.12  Bacteriocin 41 precursor, BacA (pore-forming ability not demonstrated; Tomita et al., 2008)Gram-positive bacteriaBacA of Enterococcus faecalis (B1NRV2)
  Substrates: water, molecule, polyelectrolyte macromolecule
  Protein: B1NRV2 - BacA - Enterococcus faecalis (Streptococcus faecalis) - 1 TMS - Secreted
  PMIDs: 18295881
  Pfam: PF01721

1.C.24.1.13  Divergicin M35 (43aas) (Naghmouchi et al., 2008) (The C-terminal residues most resemble BacA (TC#1.C.24.1.12)).BacteriaDivergicin M35 of Carnobacterium divergens (P84962)
  Substrates: water, molecule, polyelectrolyte macromolecule
  Protein: P84962 - Bacteriocin divergicin M35 - Carnobacterium divergens (Lactobacillus divergens) - Secreted
  PMIDs: 15541799
  Pfam: PF01721

1.C.24.1.14  Listeria-active class IIa peptide, Lactococcin MMFII (may form pores in lipid bilayers, but also in combination with proteins of the mannose phosphotransferase system (PTS)) (Ferchichi et al., 2001).
  Example: Loctococcin MMFII of Lactococcus lactis (P83002) [Gram-positive bacteria]
  Substrates: water, molecule, polyelectrolyte macromolecule
  Protein: P83002 - Bacteriocin lactococcin MMFII - Lactococcus lactis subsp. lactis (Streptococcus lactis) - Secreted
  PMIDs: 11728715, 11708769
  Pfam: PF01721

1.C.24.1.15  Enterocin CRL35 of 58 aas, MunA. Class II bacteriocins are unmodified membrane-active peptides that act over a narrow spectrum of target bacteria. They bind a specific receptor protein on the membrane to form a pore, leading to membrane permeabilization and cell death. The specific receptor acts as a docking molecule, not as a structural part of the pore, but the bacteriocin must be anchored to the membrane (Ríos Colombo et al. 2019). The ABC efflux porter is MunB (TC# 3.A.1.112.11). The enterocin CR35 immunity protein is MunC (98 aas; possibly 2 TMSs; Q6TGQ5).
  Example: Enterocin ARL35 of Enterococcus mundtii
  Substrates: molecule
  Protein: Q6TGQ7 - Enterocin CRL35 - Enterococcus mundtii

1.C.24.1.16  Uncharacterized protein of 70 aas and 2 TMSs.
  Example: UP of Chlamydia trachomatis
  Protein: WP_080375718.1 - hypothetical protein - Chlamydia trachomatis - 2 TMS

1.C.24.1.17  Carnobaceriocin B (BM1) of 61 aas and 2 TMSs.
  Example: Carnobacteriocin of Neurospora crassa
  Substrates: molecule
  Protein: cot-1 (P38679) - Serine/threonine-protein kinase cot-1 - Neurospora crassa (strain ATCC 24698 / 74-OR23-1A / CBS 708.71 / DSM 1257 / FGSC 987)

1.C.24.2.1  Ubercin K of 75 aas.
  Example: Ubercin K of Streptococcus uberis
  Substrates: molecule
  Protein: B9DTY4 - Bacteriocin - Streptococcus uberis (strain ATCC BAA-854 / 0140J)

1.C.24.2.2  Bacteriocin of 88 aas and possibly 1 or 2 TMSs, N- and C-terminal.
  Example: Bacteriocin of Streptococcus equi subsp. equi 4047
  Substrates: molecule
  Protein: CAW94218.1 - putative bacteriocin - Streptococcus equi subsp. equi 4047

1.C.24.2.3  Bacteriocin of 65 aas, possibly with 2 TMSs..
  Example: Bacteriocin of Lactobacillus crispatus
  Substrates: molecule
  Protein: WP_005723817.1 - hypothetical protein - Lactobacillus crispatus

1.C.24.2.4  Bacteriocin of 84 aas and possibly 2 TMSs, the more hydrophobic one being at the C-terminus.
  Example: Bacteriocin of Streptococcus halichoeri
  Substrates: molecule
  Protein: WP_159582884.1 - hypothetical protein - Streptococcus halichoeri - 2 TMS

1.C.24.2.5  Bacteriocin of 53 aas
  Example: Bacteriocin of Streptococcus ruminantium
  Substrates: molecule
  Protein: MDQ8767690.1 - hypothetical protein RFG22_08275 - Streptococcus ruminantium